Larocque2014 - Clostridium metabolic network reconstruction (BioModels MODEL1407050000): Vitamin B12 and protoheme metabolism
Organism: Clostridioides difficile 630
40 reactions.

1. ATP:L-threonine O-phosphotransferase (ID_554), EC 2.7.1.177
   ATP + L-threonine -> ADP + L-threonine O-3-phosphate  (cytosol)

2. threonine-phosphate carboxy-lyase (ID_530), EC 4.1.1.81
   L-threonine O-3-phosphate <-> CO2 + (R)-1-amino-2-propanol O-2-phosphate  (cytosol)

3. adenosyl-cobyrate:(R)-1-amino-2-propanol O-2-phosphate ligase (ID_553), EC 6.3.1.10
   ATP + (R)-1-amino-2-propanol O-2-phosphate + adenosyl-cobyrate -> phosphate + ADP + adenosyl-cobinamide phosphate  (cytosol)

4. adenosylcobinamide-phosphate guanylyltransferase (ID_207), EC 2.7.7.62
   GTP + adenosyl-cobinamide phosphate -> diphosphate + adenosylcobinamide-GDP  (cytosol)

5. cobalamin synthase (ID_25), EC 2.7.8.26
   adenosylcobinamide-GDP + alpha-ribazole -> H+ + coenzyme B12 + GMP  (cytosol)

6. nicotinate mononucleotide:5,6-dimethylbenzimidazole phospho-D-ribosyltransferase (ID_236), EC 2.4.2.21
   nicotinate mononucleotide + 5,6-dimethylbenzimidazole -> H+ + alpha-ribazole-5'-phosphate + nicotinate  (cytosol)

7. adenosylcobalamin phosphatase (ID_702), EC 3.1.3.73
   H2O + alpha-ribazole-5'-phosphate -> phosphate + alpha-ribazole  (cytosol)

8. biotin synthase (ID_131), EC 2.8.1.6
   2 S-adenosyl-L-methionine + dethiobiotin + sulfurated -> biotin + 2 L-methionine + 2 5'-deoxyadenosine + unsulfurated  (cytosol)

9. ATP:Biotin adenyltransferase (ID_103), EC 6.3.4.15
   ATP + biotin -> diphosphate + Biotinyl-5'-AMP  (cytosol)

10. adenosylcobinamide kinase (ID_47), EC 2.7.1.156
   adenosylcobinamide + GTP <-> adenosylcobinamide-phosphate + GDP  (cytosol)

11. adenosylcobinamide kinase (ID_539), EC 2.7.1.156
   ATP + adenosylcobinamide -> ADP + adenosylcobinamide-phosphate  (cytosol)

12. Isochorismate pyruvate-hydrolase (ID_706), EC 3.3.2.1
   H2O + isochorismate -> pyruvate + 2,3-dihydro-2,3-dihydroxybenzoate  (cytosol)

13. 2,3-dihydro-2,3-dihydroxybenzoate:NAD+ oxidoreductase (ID_91), EC 1.17.1.8
   NAD+ + 2,3-dihydro-2,3-dihydroxybenzoate -> H2O + NADH + H+ + 2,3-dihydroxybenzoate  (cytosol)

14. 5-aminolevulinate hydro-lyase (ID_541), EC 4.2.1.24
   2 5-aminolevulinate <-> 2 H2O + porphobilinogen  (cytosol)

15. porphobilinogen ammonia-lyase (ID_138), EC 2.5.1.61
   H2O + 4 porphobilinogen <-> 4 ammonia + hydroxymethylbilane  (cytosol)

16. hydroxymethylbilane hydro-lyase (ID_457), EC 4.2.1.75
   hydroxymethylbilane <-> H2O + uroporphyrinogen-III  (cytosol)

17. S-adenosyl-L-methionine:uroporphyrin-III C-methyltransferase (ID_719), EC 2.1.1.107
   2 S-adenosyl-L-methionine + uroporphyrinogen-III <-> 2 S-adenosyl-L-homocysteine + precorrin-2  (cytosol)

18. S-adenosyl-L-methionine:uroporphyrin-III C-methyltransferase (ID_203), EC 2.1.1.107
   NAD+ + precorrin-2 <-> NADH + H+ + Sirohydrochlorin  (cytosol)

19. sirohydrochlorin cobalt-lyase (ID_485), EC 4.99.1.3
   Sirohydrochlorin + Co2+ <-> 2 H+ + Cobalt-sirohydrochlorin  (cytosol)

20. S-adenosyl-L-methionine:cobalt-factor-II C20-methyltransferase (ID_37), EC 2.1.1.151
   Cobalt-sirohydrochlorin + S-adenosyl-L-methionine -> Cobalt-factor III + S-adenosyl-L-homocysteine  (cytosol)

21. cobalt-precorrin 3 dehydrogenase (ID_281)
   reduced electron acceptor + Cobalt-factor III <-> oxidized electron acceptor + Cobalt-precorrin-3  (cytosol)

22. S-adenosyl-L-methionine:precorrin-3B C17-methyltransferase (ID_190), EC 2.1.1.131
   S-adenosyl-L-methionine + Cobalt-precorrin-3 -> S-adenosyl-L-homocysteine + Cobalt-precorrin-4  (cytosol)

23. cobalt-precorrin-4 methyltransferase (ID_488), EC 2.1.1.271
   S-adenosyl-L-methionine + Cobalt-precorrin-4 -> S-adenosyl-L-homocysteine + cobalt-precorrin-5A  (cytosol)

24. cobalt-precorrin 5A acylhydrolase (ID_101), EC 3.7.1.12
   H2O + cobalt-precorrin-5A -> cobalt-precorrin-5B + acetaldehyde  (cytosol)

25. S-adenosyl-L-methionine:cobalt-precorrin-5B (C1)-methyltransferase (ID_673), EC 2.1.1.195
   H+ + S-adenosyl-L-methionine + cobalt-precorrin-5B -> S-adenosyl-L-homocysteine + cobalt-precorrin-6A  (cytosol)

26. precorrin-6A reductase (ID_740), EC 1.3.1.54
   H+ + NADPH + cobalt-precorrin-6A <-> NADP+ + Cobalt-dihydro-precorrin 6  (cytosol)

27. cobalt-precorrin-7 (C15)-methyltransferase [decarboxylating] (ID_426), EC 2.1.1.196
   S-adenosyl-L-methionine + Cobalt-dihydro-precorrin 6 -> CO2 + S-adenosyl-L-homocysteine + cobalt-precorrin-7  (cytosol)

28. S-adenosyl-L-methionine:precorrin-7 C15-methyltransferase (ID_573), EC 2.1.1.196
   S-adenosyl-L-methionine + cobalt-precorrin-7 -> S-adenosyl-L-homocysteine + cobalt-precorrin-8x  (cytosol)

29. Precorrin-8X methylmutase (ID_364), EC 5.4.1.2
   cobalt-precorrin-8x <-> Cobyrinate  (cytosol)

30. cobyrinate:L-glutamine amido-ligase (ADP-forming) (ID_672), EC 6.3.5.11
   2 H2O + 2 ATP + 2 L-glutamine + Cobyrinate -> 2 L-glutamate + 2 phosphate + 2 ADP + cob(II)yrinate a,c-diamide  (cytosol)

31. cob(II)yrinate a,c-diamide:FMN oxidoreductase (ID_440), EC 1.16.8.1
   FMNH2 + cob(II)yrinate a,c-diamide -> 2 H+ + FMN + cob(I)yrinate a,c-diamide  (cytosol)

32. ATP:cob(I)yrinate a,c-diamide cobeta-adenosyltransferase (ID_245), EC 2.5.1.17
   ATP + H+ + cob(I)yrinate a,c-diamide -> adenosyl-cobyrinate a,c-diamide + PPPi  (cytosol)

33. adenosyl-cobyrate synthase (ID_620), EC 6.3.5.10
   4 H2O + 4 ATP + 4 L-glutamine + adenosyl-cobyrinate a,c-diamide -> 4 L-glutamate + 4 phosphate + 4 ADP + adenosyl-cobyrate  (cytosol)

34. Uroporphyrinogen-III carboxy-lyase (ID_260), EC 4.1.1.37
   uroporphyrinogen-III -> 4 CO2 + coproporphyrinogen III  (cytosol)

35. coproporphyrinogen dehydrogenase (ID_466), EC 1.3.99.22
   2 S-adenosyl-L-methionine + coproporphyrinogen III -> 2 CO2 + protoporphyrinogen IX + 2 L-methionine + 2 5'-deoxyadenosine  (cytosol)

36. protoporphyrinogen IX dehydrogenase (menaquinone) (ID_84), EC 1.3.5.3
   protoporphyrinogen IX + 3 menaquinone -> protoporphyrin IX + 3 menaquinol  (cytosol)

37. ferrochelatase (ID_129), EC 4.99.1.1
   protoporphyrin IX + Fe2+ -> 2 H+ + protoheme IX  (cytosol)

38. S-adenosyl-L-methionine:uroporphyrinogen-III C-methyltransferase (ID_67), EC 2.1.1.107
   S-adenosyl-L-methionine + uroporphyrinogen-III -> S-adenosyl-L-homocysteine + precorrin-1  (cytosol)

39. S-adenosyl-L-methionine:precorrin-1 C-methyltransferase (ID_256), EC 2.1.1.107
   S-adenosyl-L-methionine + precorrin-1 -> S-adenosyl-L-homocysteine + precorrin-2  (cytosol)

40. ATP:cob(I0alamin Co-beta-adenosyltransferase (ID_498), EC 2.5.1.17
   ATP + cob(I)alamin -> coenzyme B12 + PPPi  (cytosol)